# MYBL1 (MYB proto-oncogene like 1)

Organism: Homo sapiens
Source: TRRUST v2
Content: regulatory links found by sentence-based text mining and checked by hand

Targets, direction not stated (2):
- DHRS2 (dehydrogenase/reductase 2): PMID 15105423
- NUCLEOLIN (nucleolin multifunctional protein): PMID 10660576
